Ortholog: shortage in chiasmata 1
KEGG ortholog K28108
Symbol: SHOC1

## Diseases
Spermatogenic failure (H01282)

## Functional classification
KEGG Orthology (KO) > Brite Hierarchies > Protein families: genetic information processing > Chromosome and associated proteins
Chromosome and associated proteins > Eukaryotic type > Meiosis-specific proteins > Others

## Genes in model organisms
Homo sapiens (human): SHOC1
Mus musculus (house mouse): Shoc1
Arabidopsis thaliana (thale cress): SHOC1
Rattus norvegicus (rat): Shoc1
Danio rerio (zebrafish): shoc1
Oryza sativa japonica (Japanese rice): OsJ_07694

## References
Guiraldelli MF et al. SHOC1 is a ERCC4-(HhH)2-like protein, integral to the formation of crossover recombination intermediates during mammalian meiosis. PLoS Genet 14:e1007381 (2018) doi:10.1371/journal.pgen.1007381
